SLC22A12 (Homo sapiens): relations recorded in Comparative Toxicogenomics Database
Pathway Commons computed the links between genes from records about chemicals. Many just mean that two genes share a chemical or a treatment in the cited papers.

SLC22A12 changes the state of ALB [PMID 12807361, 16113999, 16852974, 20639259, 34450368]; CASP1 [PMID 14694169, 18403674, 18604214, 20639259, 21272127, 21449597 and 2 more]; CASP3 [PMID 20639259, 32971237, 35066053, 37044272]; CASP9 [PMID 20639259, 35123991]; CCL2 [PMID 14694169, 19158351, 20639259, 21272127, 21449597, 33007874]; CCL7 [PMID 20639259, 32219433]; CXCL2 [PMID 20639259, 32219433]; CXCL8 [PMID 20639259, 21075133]; CYP3A7 [PMID 20639259]; ESR1 [PMID 20639259, 21163906, 33049310]; ESR2 [PMID 20639259, 33049310]; IGF1 [PMID 20639259, 31923581]; IL10 [PMID 20639259, 21075133]; IL1B [PMID 14694169, 18403674, 18604214, 20639259, 21051542, 21272127 and 3 more]; IL1RN [PMID 14694169, 20639259, 21272127, 21449597, 33007874, 36850003]; IL4 [PMID 20639259, 21075133]; IL6 [PMID 14694169, 20639259, 21272127, 21449597, 33007874, 36850003]; INS [PMID 20639259, 35563431]; MMP2 [PMID 20639259]; MMP9 [PMID 20639259, 21075133]; NR1I2 [PMID 20639259, 33049310]; PARP1 [PMID 14694169, 20639259, 21272127, 21449597, 31152818, 33007874]; PPARA [PMID 12083418, 14706239, 16731579, 17259670, 18757529, 20637823 and 4 more]; PPARG [PMID 16731579, 20639259, 24998974, 33049310, 35752307, 35835357]; PTK2 [PMID 20639259, 29601859].
SLC22A12 changes the state of PTPN11 [PMID 20639259, 27572461, 35835357]; PYCARD [PMID 14694169, 20639259, 21272127, 21449597, 29960001, 33007874]; TGFB1 [PMID 14694169, 20639259, 21272127, 21449597, 27542954, 33007874]; THRA [PMID 20639259, 24819616, 33049310]; TNF [PMID 20639259, 21075133]; TTR [PMID 20639259, 27528273, 31077750, 35835357]; VDR [PMID 20639259, 33033332].
SLC22A12 controls production of 7,9-dihydro-1H-purine-2,6,8(3H)-trione.
SLC22A12 is affected by 7,9-dihydro-1H-purine-2,6,8(3H)-trione [PMID 16135657]; Arsenic [PMID 25304211]; CGP 52608 [PMID 28238834]; E3040 [PMID 21272127]; benzarone [PMID 21272127]; benzbromarone [PMID 14694169, 16135657, 20486468, 21272127, 21449597]; bisphenol A [PMID 31601247]; dichlorine [PMID 20639259]; enalapril [PMID 21272127]; indometacin [PMID 21272127]; losartan [PMID 20486468]; perfluorodecanoic acid [PMID 20639259]; perfluoroheptanoic acid [PMID 20639259]; perfluorononanoic acid [PMID 20639259]; perfluorooctanoic acid [PMID 20639259]; phenylbutazone [PMID 21272127]; probenecid [PMID 14694169, 21272127]; pyrazinecarboxamide [PMID 14694169]; salicylates [PMID 21272127]; sodium arsenite [PMID 29301061]; sulfinpyrazone [PMID 21272127]; valproic acid [PMID 29154799].
SLC22A12 is in a complex with RORA.